glyoxal + L-arginyl-[protein] = N(omega)-(1-hydroxy-2-oxoethyl)-L-arginyl-[protein]
Rhea reaction RHEA:57200

Left side:
- glyoxal: CHEBI:34779; formula C2H2O2, charge 0; SMILES O=CC=O
- L-arginyl-[protein]: GENERIC:10532; reactive part L-arginine residue (CHEBI:29965)
Right side:
- N(omega)-(1-hydroxy-2-oxoethyl)-L-arginyl-[protein]: GENERIC:14844; reactive part N(omega)-(1-hydroxy-2-oxoethyl)-L-arginine residue (CHEBI:141553)
Reaction SMILES (left to right): [H]C(=O)C([H])=O.*N[C@@H](CCCNC(N)=[NH2+])C(*)=O>>*N[C@@H](CCCNC(=[NH2+])NC(O)C([H])=O)C(*)=O
Status: approved, chemically balanced.
Comment: This reaction can occur spontaneously.

Literature: PMID:20963454, PMID:23334546, PMID:25416785, PMID:29231845, PMID:18533367
